Relations of Homo sapiens FGF5 in Comparative Toxicogenomics Database, through Pathway Commons
This database curates links between chemicals and genes. Its gene-to-gene pairs are inferred by rule, often only because both genes are linked to the same chemical, so the cited papers may not show a direct effect.

FGF5 has its expression controlled by AGT; TGFB1 [PMID 30165855].
FGF5 is affected by 1-nitropyrene [PMID 19041380]; 17beta-estradiol [PMID 30165855]; 2-palmitoylglycerol [PMID 37199045]; CGP 52608 [PMID 28238834]; Dasatinib [PMID 20579391]; aflatoxin B1 [PMID 27153756, 32234424]; arsenite(3-) [PMID 23974009]; benzo[a]pyrene [PMID 27901495, 32234424]; benzo[a]pyrene diol epoxide I [PMID 20382639]; bisphenol A [PMID 24090592, 25181051, 29275510]; formaldehyde [PMID 28937961]; genistein [PMID 22228119]; heparin [PMID 8386828]; hydroquinone O-beta-D-glucopyranoside [PMID 17103032]; kojic acid [PMID 16595896]; melphalan [PMID 22363485]; methylarsonous acid [PMID 18448484]; nickel sulfate [PMID 22714537]; phenytoin [PMID 14741686]; silicon dioxide [PMID 25351596]; sodium arsenite [PMID 18448484, 34032870]; sunitinib [PMID 31533062]; suramin [PMID 8394679]; tebuconazole [PMID 30458266]; valsartan [PMID 19225232].
FGF5 is in a complex with RORA.